Reaction: NH3 + Ribose 5-phosphate + Glyceraldehyde 3-phosphate <-> Phosphate + 4 H2O + Pyridoxal phosphate (SABIO-RK)
KEGG Reaction: R10088

Saccharomyces cerevisiae: pyridoxal 5'-phosphate synthase (glutamine hydrolyzing) (EC 4.3.3.6), SNZ1 (Q03148). Source: X-ray crystal structure of Saccharomyces cerevisiae Pdx1 provides insights into the oligomeric nature of PLP synthases (PMID 19523954).
  - Glyceraldehyde 3-phosphate + NH3 + Ribose 5-phosphate => Pyridoxal phosphate + Phosphate + H2O; rate law Michaelis-Menten; recombinant; pH 8, 37 °C; Vmax 2.417e-08 ± 1.667e-10 mol s^-1 g^-1, Km(Ribose 5-phosphate) 0.00011 ± 5e-05 M, concentration(unknown compound) 4e-05 M, concentration(NH3) 0.01 M, concentration(Glyceraldehyde 3-phosphate) 0.002 M
  - Ribose 5-phosphate + Glyceraldehyde 3-phosphate + NH3 => Phosphate + Pyridoxal phosphate + H2O; rate law Michaelis-Menten; recombinant; pH 8, 37 °C; Vmax 2.567e-08 ± 2e-09 mol s^-1 g^-1, concentration(Ribose 5-phosphate) 0.001 M, Km(Glyceraldehyde 3-phosphate) 0.0003 ± 9e-05 M, concentration(unknown compound) 4e-05 M, concentration(NH3) 0.01 M
  - Ribose 5-phosphate + Glyceraldehyde 3-phosphate + NH3 => Phosphate + Pyridoxal phosphate + H2O
  - NH3 + Ribose 5-phosphate + Glyceraldehyde 3-phosphate => Pyridoxal phosphate + H2O + Phosphate